Reactions and enzymes of one metabolic pathway
1. H2 + NADP+ = H+ + NADPH
   enzyme: hydrogen dehydrogenase (EC 1.12.1.2); hydrogen dehydrogenase (NADP+) (EC 1.12.1.3); hydrogen dehydrogenase [NAD(P)+] (EC 1.12.1.5)
   note: natural substrates
   ids: KEGG R07181; MetaCyc 1.12.1.3-RXN,RXN-13947; BRENDA BR40490
Gene names in square brackets are Swiss-Prot proteins with that EC number.

Pathway: hydrogen production IV (MetaCyc pathway; reactions matched in BKMS-react)